Reaction: L-arginine [side 1] + L-tyrosine [side 2] = L-arginine [side 2] + L-tyrosine [side 1]
Mass and charge balanced. Transport between compartments.
Compounds:
- L-arginine (MNXM739527; chebi:32682), C6H15N4O2, charge 1, SMILES NC(=[NH2+])NCCC[C@H]([NH3+])C(=O)[O-]
- L-tyrosine (MNXM76; chebi:58315), C9H11NO3, charge 0, SMILES [NH3+][C@@H](CC1=CC=C(O)C=C1)C(=O)[O-]

The same reaction in each source database:
- BiGG: L-Arginine [cytosol] + L-Tyrosine [extracellular] = L-Tyrosine [cytosol] + L-Arginine [extracellular]
- VMH: L-arginine [extracellular] + L-tyrosine [cytosol] => L-arginine [cytosol] + L-tyrosine [extracellular]

Names: Amino Acid-Polyamine-Organocation (APC)
EC numbers: 2.A.3.8.15
Source identifiers: BiGG r2015, VMH r2015
MetaNetX MNXR105926
